Curated chemical-gene interactions, Comparative Toxicogenomics Database
Organism: organism not stated

Interactions in context:
- the compound binds to and results in increased activity of [CHRNA4 protein binds to CHRNB2 protein] (PMID 17115136)

Compound: A 85380 (MeSH C104288)
